Reaction: sn-glycerol 3-phosphate (MNXM66) + hexadecenoate (MNXM900) = 1-hexadec-9-enoyl-sn-glycerol 3-phosphate (MNXM91047) + H2O (WATER)
Not balanced or not checked.
Compounds:
- sn-glycerol 3-phosphate (MNXM66; chebi:57597), C3H7O6P, charge -2, SMILES O=P([O-])([O-])OC[C@H](O)CO
- hexadecenoate (MNXM900; seedM:cpd15237)
- 1-hexadec-9-enoyl-sn-glycerol 3-phosphate (MNXM91047; biggM:1hdec9eg3p)
- H2O (WATER; mnx:WATER), H2O, charge 0, SMILES [H]O[H]

The same reaction in each source database:
- ModelSEED: H2O + 1-hexadec-9-enoyl-sn-glycerol 3-phosphate = 2 H+ + Glycerol-3-phosphate + hexadecenoate

Names: Lysophospholipase L1 (2-acylglycerophosphotidate, n-C16:1) (periplasm); LPLIPAL1A161pp; Lysophospholipase L1 (2-acylglycerophosphotidate, n-C16:1); lysophospholipase
EC numbers: 3.1.1.5 (lysophospholipase)
Source identifiers: ModelSEED rxn08800
MetaNetX MNXR135845
